PDCD2 (Homo sapiens): relations recorded in Comparative Toxicogenomics Database
Pathway Commons computed the links between genes from records about chemicals. Many just mean that two genes share a chemical or a treatment in the cited papers.

PDCD2 has its state changed by ABCC1 [PMID 12018890, 23052202, 26598702]; AQP9 [PMID 15336539, 16968895, 19100828, 23563754, 25953102, 26598702]; CSF3 [PMID 22940758, 26598702]; SLC2A1 [PMID 17064664, 26598702].
PDCD2 is affected by 2,3,7,8-tetrachlorodibenzodioxine [PMID 11007951, 33387578]; 2-methylcholine [PMID 21179406]; Arsenic Trioxide [PMID 20458559, 26598702]; N-methyl-4-phenylpyridinium; Resveratrol [PMID 12569576]; U0126 [PMID 12710931]; aflatoxin B1 [PMID 27153756]; all-trans-retinoic acid [PMID 33167477]; atrazine [PMID 18585445]; beauvericin [PMID 29203277]; cobalt dichloride [PMID 19320972]; cycloheximide [PMID 11007951]; cyclosporin A [PMID 25562108]; decabromodiphenyl ether [PMID 24834073]; disodium selenite [PMID 16705456, 18175754]; hydrogen peroxide [PMID 18951874]; lead(0) [PMID 28903495]; ozone [PMID 35430440]; sunitinib [PMID 31533062]; trichostatin A [PMID 28542535]; valproic acid [PMID 23179753, 24383497, 25979313].